SCLT1 (Homo sapiens): relations recorded in HumanCyc
The pairs below are inferred automatically from reactions and complexes. Any citations are for those, not for the pair itself.

SCLT1 catalyses a step that follows the step catalysed by ATP1A1; ATP1A2; ATP1A3; ATP1A4; ATP1B1; ATP1B2; ATP1B3; FXYD2; NKAIN1; NKAIN2; NKAIN3; NKAIN4; SLC24A2; SLC24A3; SLC24A4; SLC24A5; SLC8A1; SLC8A2.
SCLT1 catalyses a step that precedes the step catalysed by ATP1A1; ATP1A2; ATP1A3; ATP1A4; ATP1B1; ATP1B2; ATP1B3; FXYD2; NKAIN1; NKAIN2; NKAIN3; NKAIN4; SLC24A2; SLC24A3; SLC24A4; SLC24A5; SLC8A1; SLC8A2.
SCLT1 controls transport of the chemical sodium(1+).